Data on one enzyme class from the literature (BRENDA)
Reaction: O-ureido-L-serine = O-ureido-D-serine

Kumagai, T.; Koyama, Y.; Oda, K.; Noda, M.; Matoba, Y.; Sugiyama, M. Molecular cloning and heterologous expression of a biosynthetic gene cluster for the antitubercular agent D-cycloserine produced by Streptomyces lavendulae (2010), Antimicrob. Agents Chemother., 54, 1132-1139.
Organisms: Streptomyces lavendulae subsp. lavendulae
Substrates and products: O-ureido-L-serine -> O-ureido-D-serine (O-ureido-L-serine i.e. (2S)-2-amino-3-[(carbamoylamino)oxy]propanoate; product: O-ureido-D-serine i.e. (2R)-2-amino-3-[(carbamoylamino)oxy]propanoate)

Dietrich, D.; van Belkum, M.J.; Vederas, J.C. Characterization of DcsC, a PLP-independent racemase involved in the biosynthesis of D-cycloserine (2012), Org. Biomol. Chem., 10, 2248-2254.
Organisms: Streptomyces lavendulae subsp. lavendulae
Reaction and mechanism: O-ureido-L-serine = O-ureido-D-serine (the enzyme employs a two-base mechanism, with a thiolatethiol pair in the active site)
Natural substrates and products: O-ureido-L-serine <=> O-ureido-D-serine (the enzyme is involved in the biosynthesis of the antibiotic D-cycloserine)
Substrates and products: O-ureido-L-serine <=> O-ureido-D-serine
Inhibitors (-): 3-[[(carbamoylamino)oxy]methyl]oxiran-2-carboxylic acid (irreversible inhibition); Hg2+ (0.01 mM, complete inhibition); iodoacetamide (complete inhibition)
KM: 17 mM for O-ureido-D-serine (pH 7.9, 30°C); 110 mM for O-ureido-L-serine (pH 7.9, 30°C)
kcat: 29 s-1 for O-ureido-D-serine (pH 7.9, 30°C); 158 s-1 for O-ureido-L-serine (pH 7.9, 30°C)
kcat/KM: 1.44 mM-1 s-1 for O-ureido-L-serine (pH 7.9, 30°C); 1.71 mM-1 s-1 for O-ureido-D-serine (pH 7.9, 30°C)
Subunits: x * 31205, ESI-TOF mass spectrometry
Molecular weight: 31205 Da (x * 31205, ESI-TOF mass spectrometry)
pH optimum: 7.8
Cloning: expression in Escherichia coli

Ahn, Y.; Fischer, C.; Van Belkum, M.; Vederas, J. PLP-independent racemization Mechanistic and mutational studies of O -ureidoserine racemase (DcsC) (2018), Org. Biomol. Chem., 16, 1126-1133.
Organisms: Streptomyces lavendulae
Substrates and products: O-ureido-D-serine <=> O-ureido-L-serine (two-base mechanism, with a thiolate-thiol pair in the active site); O-ureido-L-serine <=> O-ureido-D-serine (two-base mechanism, with a thiolate-thiol pair in the active site)
Inhibitors (-): 1-carboxy-1-O-ureido-methoxy oxirane; Hg2+ (0.01 mM, activity is completely abolished); iodoacetamide
pH optimum: 7.8
Cloning: expression in Escherichia coli M15
Purification: Ni2+-affinity chromatography

Enzyme: EC 5.1.1.19: O-ureido-serine racemase.
Class: Isomerases > Racemases and epimerases > Acting on amino acids and derivatives
Synonyms: DcsC
BRENDA pathways: D-cycloserine biosynthesis
MetaCyc pathways: D-cycloserine biosynthesis
Kumagai 2010, Protein: dcsC (D2Z026)
Kumagai 2010, Names used: DcsC
Dietrich 2012, Protein: dcsC (D2Z026)
Dietrich 2012, Names used: DcsC
Ahn 2018, Protein: dcsC (D2Z026)
Ahn 2018, Names used: DcsC